Fenofibrate (part 2 of 2)
Mus musculus, Comparative Toxicogenomics Database, MeSH D011345

- PPARA protein affects the reaction [Fenofibrate results in decreased expression of LRSAM1 mRNA] (PMID 21318169)
- NR1H2 gene mutant form inhibits the reaction [Fenofibrate results in increased expression of LSS mRNA] (PMID 23063693)
- NR1H3 gene mutant form inhibits the reaction [Fenofibrate results in increased expression of LSS mRNA] (PMID 23063693)
- [PPARA protein affects the susceptibility to Fenofibrate] which affects the expression of MAP1LC3A mRNA (PMID 21318169)
- Fenofibrate inhibits the reaction [tyloxapol results in increased lipidation of MAP1LC3B protein] (PMID 36905866)
- [Fenofibrate results in decreased expression of MC1R mRNA] which results in decreased chemical synthesis of Melanins (PMID 23872139)
- NR1H2 gene mutant form inhibits the reaction [Fenofibrate results in increased expression of ME1 mRNA] (PMID 23063693)
- NR1H3 gene mutant form inhibits the reaction [Fenofibrate results in increased expression of ME1 mRNA] (PMID 23063693)
- PPARA gene mutant form inhibits the reaction [Fenofibrate results in increased expression of ME1 mRNA] (PMID 23063693)
- [PPARA protein affects the susceptibility to Fenofibrate] which affects the expression of MGRN1 mRNA (PMID 21318169)
- [Fenofibrate co-treated with Diethylnitrosamine] results in increased expression of MYC mRNA (PMID 18978307)
- PPARA protein affects the reaction [Fenofibrate results in increased expression of NEDD4 mRNA] (PMID 21318169)
- Fenofibrate inhibits the reaction [triptolide results in increased expression of NFE2L2 mRNA] (PMID 31241159)
- Fenofibrate inhibits the reaction [triptolide results in increased expression of NFE2L2 protein] (PMID 31241159)
- Fenofibrate inhibits the reaction [Cyclophosphamide results in increased expression of NLRP3 protein] (PMID 38278497)
- Fenofibrate inhibits the reaction [Lipopolysaccharides results in increased expression of NOS2 mRNA] (PMID 21300114)
- Fenofibrate inhibits the reaction [triptolide results in increased expression of NOTCH1 mRNA] (PMID 31241159)
- Fenofibrate inhibits the reaction [triptolide results in increased expression of NOTCH3 mRNA] (PMID 31241159)
- Fenofibrate inhibits the reaction [triptolide results in increased expression of NOTCH3 protein] (PMID 31241159)
- Fenofibrate inhibits the reaction [Doxorubicin results in decreased expression of NPPA mRNA] (PMID 17531194)
- [Methionine deficiency co-treated with Choline deficiency co-treated with Fenofibrate] results in increased expression of NR0B2 mRNA (PMID 19593819)
- NR0B2 protein inhibits the reaction [Fenofibrate inhibits the reaction [TGFB1 protein results in increased expression of SERPINE1 mRNA]] (PMID 19593819)
- NR0B2 protein inhibits the reaction [Fenofibrate inhibits the reaction [TGFB1 protein results in increased expression of TIMP1 mRNA]] (PMID 19593819)
- NR0B2 protein promotes the reaction [Fenofibrate inhibits the reaction [[Methionine deficiency co-treated with Choline deficiency] results in increased expression of SERPINE1 mRNA]] (PMID 19593819)
- NR0B2 protein promotes the reaction [Fenofibrate inhibits the reaction [[Methionine deficiency co-treated with Choline deficiency] results in increased expression of SREBF1 mRNA]] (PMID 19593819)
- NR0B2 protein promotes the reaction [Fenofibrate inhibits the reaction [[Methionine deficiency co-treated with Choline deficiency] results in increased expression of TGFB1 mRNA]] (PMID 19593819)
- NR0B2 protein promotes the reaction [Fenofibrate inhibits the reaction [[Methionine deficiency co-treated with Choline deficiency] results in increased expression of TIMP1 mRNA]] (PMID 19593819)
- NR0B2 protein promotes the reaction [Fenofibrate inhibits the reaction [[Methionine deficiency co-treated with Choline deficiency] results in increased expression of TNF mRNA]] (PMID 19593819)
- NR1H2 gene mutant form affects the reaction [Fenofibrate results in increased expression of SCD1 mRNA] (PMID 23063693)
- NR1H2 gene mutant form inhibits the reaction [Fenofibrate results in increased expression of PPARA mRNA] (PMID 23063693)
- NR1H2 gene mutant form inhibits the reaction [Fenofibrate results in increased expression of SCD2 mRNA] (PMID 23063693)
- NR1H2 gene mutant form inhibits the reaction [Fenofibrate results in increased expression of SQLE mRNA] (PMID 23063693)
- NR1H2 gene mutant form inhibits the reaction [Fenofibrate results in increased expression of SREBF1 mRNA] (PMID 23063693)
- NR1H3 gene mutant form affects the reaction [Fenofibrate results in increased expression of SCD1 mRNA] (PMID 23063693)
- NR1H3 gene mutant form inhibits the reaction [Fenofibrate results in increased expression of PPARA mRNA] (PMID 23063693)
- NR1H3 gene mutant form inhibits the reaction [Fenofibrate results in increased expression of SCD2 mRNA] (PMID 23063693)
- NR1H3 gene mutant form inhibits the reaction [Fenofibrate results in increased expression of SQLE mRNA] (PMID 23063693)
- NR1H3 gene mutant form inhibits the reaction [Fenofibrate results in increased expression of SREBF1 mRNA] (PMID 23063693)
- NR1H3 protein affects the susceptibility to Fenofibrate (PMID 19201410)
- PPARA gene mutant form inhibits the reaction [Fenofibrate results in increased expression of NR1H3 mRNA] (PMID 25949234)
- [Fenofibrate co-treated with Diethylnitrosamine] results in increased expression of PCNA protein (PMID 18978307)
- PPARA protein affects the reaction [Fenofibrate results in decreased expression of PDRG1 mRNA] (PMID 21318169)
- PPARA protein affects the reaction [Fenofibrate results in increased expression of PJA2 mRNA] (PMID 21318169)
- Fenofibrate binds to and results in increased activity of PPARA protein (PMID 11798191, 15968640, 18356826)
- [Fenofibrate binds to and results in increased activity of PPARA protein] which affects the abundance of Fatty Acids, Nonesterified (PMID 18356826)
- [Fenofibrate binds to and results in increased activity of PPARA protein] which affects the abundance of Triglycerides (PMID 18356826)
- Fenofibrate inhibits the reaction [Zoledronic Acid results in decreased expression of PPARA mRNA] (PMID 28871336)
- Fenofibrate promotes the reaction [Glucose inhibits the reaction [Palmitoyl Coenzyme A analog binds to PPARA protein]] (PMID 18812576)
- [Fenofibrate results in increased activity of PPARA protein] which results in decreased abundance of Adenosine Triphosphate (PMID 19593819)
- [Fenofibrate results in increased activity of PPARA protein] which results in increased expression of TRIB3 mRNA (PMID 19593819)
- Fenofibrate results in increased expression of and results in increased activity of PPARA protein (PMID 21300114)
- Lipopolysaccharides inhibits the reaction [Fenofibrate results in increased expression of PPARA mRNA] (PMID 21300114)
- PPARA gene mutant form inhibits the reaction [Fenofibrate results in increased expression of SCD1 mRNA] (PMID 23063693)
- PPARA gene mutant form inhibits the reaction [Fenofibrate results in increased expression of SCD2 mRNA] (PMID 23063693)
- PPARA gene mutant form inhibits the reaction [Fenofibrate results in increased expression of SLC27A4 mRNA] (PMID 24752549)
- PPARA gene mutant form inhibits the reaction [Fenofibrate results in increased expression of SLC27A4 protein] (PMID 24752549)
- PPARA gene mutant form inhibits the reaction [Fenofibrate results in increased expression of UCP2 mRNA] (PMID 24752549)
- PPARA gene mutant form inhibits the reaction [Fenofibrate results in increased expression of UCP2 protein] (PMID 24752549)
- PPARA gene mutant form results in decreased susceptibility to Fenofibrate (PMID 24752549)
- PPARA protein affects the reaction [Fenofibrate results in decreased expression of PPP3CA mRNA] (PMID 21318169)
- PPARA protein affects the reaction [Fenofibrate results in decreased expression of PRKAB1 mRNA] (PMID 21318169)
- PPARA protein affects the reaction [Fenofibrate results in decreased expression of RBJ mRNA] (PMID 21318169)
- PPARA protein affects the reaction [Fenofibrate results in decreased expression of RNF144B mRNA] (PMID 21318169)
- PPARA protein affects the reaction [Fenofibrate results in decreased expression of UBE2R2 mRNA] (PMID 21318169)
- PPARA protein affects the reaction [Fenofibrate results in decreased expression of URM1 mRNA] (PMID 21318169)
- PPARA protein affects the reaction [Fenofibrate results in decreased expression of USP36 mRNA] (PMID 21318169)
- PPARA protein affects the reaction [Fenofibrate results in decreased expression of WSB1 mRNA] (PMID 21318169)
- PPARA protein affects the reaction [Fenofibrate results in increased expression of PPP1R15B mRNA] (PMID 21318169)
- PPARA protein affects the reaction [Fenofibrate results in increased expression of PSMB2 mRNA] (PMID 21318169)
- PPARA protein affects the reaction [Fenofibrate results in increased expression of PSMC6 mRNA] (PMID 21318169)
- PPARA protein affects the reaction [Fenofibrate results in increased expression of PSMD4 mRNA] (PMID 21318169)
- PPARA protein affects the reaction [Fenofibrate results in increased expression of RABGEF1 mRNA] (PMID 21318169)
- PPARA protein affects the reaction [Fenofibrate results in increased expression of RNF14 mRNA] (PMID 21318169)
- PPARA protein affects the reaction [Fenofibrate results in increased expression of SENP2 mRNA] (PMID 21318169)
- PPARA protein affects the reaction [Fenofibrate results in increased expression of SOCS6 mRNA] (PMID 21318169)
- PPARA protein affects the reaction [Fenofibrate results in increased expression of SPOP mRNA] (PMID 21318169)
- PPARA protein affects the reaction [Fenofibrate results in increased expression of TOR1B mRNA] (PMID 21318169)
- PPARA protein affects the reaction [Fenofibrate results in increased expression of TOR3A mRNA] (PMID 21318169)
- PPARA protein affects the reaction [Fenofibrate results in increased expression of TRIM63 mRNA] (PMID 33408297)
- PPARA protein affects the reaction [Fenofibrate results in increased expression of TRIP12 mRNA] (PMID 21318169)
- PPARA protein affects the reaction [Fenofibrate results in increased expression of UBE2Q2 mRNA] (PMID 21318169)
- PPARA protein affects the reaction [Fenofibrate results in increased expression of UBE3A mRNA] (PMID 21318169)
- PPARA protein affects the reaction [Fenofibrate results in increased expression of URI1 mRNA] (PMID 21318169)
- PPARA protein affects the reaction [Fenofibrate results in increased expression of USP10 mRNA] (PMID 21318169)
- PPARA protein affects the reaction [Fenofibrate results in increased expression of USP1 mRNA] (PMID 21318169)
- PPARA protein affects the reaction [Fenofibrate results in increased expression of USP22 mRNA] (PMID 21318169)
- PPARA protein affects the reaction [Fenofibrate results in increased expression of USP38 mRNA] (PMID 21318169)
- PPARA protein affects the reaction [Fenofibrate results in increased expression of USP7 mRNA] (PMID 21318169)
- PPARA protein affects the reaction [Fenofibrate results in increased expression of USP9X mRNA] (PMID 21318169)
- PPARA protein affects the reaction [Fenofibrate results in increased expression of USPL1 mRNA] (PMID 21318169)
- PPARA protein affects the reaction [Fenofibrate results in increased expression of VCPIP1 mRNA] (PMID 21318169)
- PPARA protein affects the susceptibility to Fenofibrate (PMID 19201410, 21318169)
- [PPARA protein affects the susceptibility to Fenofibrate] which affects the expression of PRKAB2 mRNA (PMID 21318169)
- [PPARA protein affects the susceptibility to Fenofibrate] which affects the expression of SEC63 mRNA (PMID 21318169)
- [PPARA protein affects the susceptibility to Fenofibrate] which affects the expression of SMPD3 mRNA (PMID 21318169)
- [PPARA protein affects the susceptibility to Fenofibrate] which affects the expression of TOPORS mRNA (PMID 21318169)
- [PPARA protein affects the susceptibility to Fenofibrate] which affects the expression of UBR2 mRNA (PMID 21318169)
- PPARA protein results in increased susceptibility to Fenofibrate (PMID 25035112)
- PPARA results in increased susceptibility to Fenofibrate (PMID 19569716)
- Fenofibrate inhibits the reaction [Zoledronic Acid results in decreased expression of PPARGC1A mRNA] (PMID 28871336)
- Fenofibrate inhibits the reaction [Lipopolysaccharides results in increased expression of PTGS2 mRNA] (PMID 21300114)
- Fenofibrate inhibits the reaction [SCARB1 protein results in increased export of Cholesterol, HDL] (PMID 17533223)
- Fenofibrate inhibits the reaction [SCARB1 protein results in increased uptake of cholesteryl oleyl ether] (PMID 17533223)
- Fenofibrate inhibits the reaction [[Methionine deficiency co-treated with Choline deficiency] results in increased expression of SERPINE1 mRNA] (PMID 19593819)
- Fenofibrate inhibits the reaction [TGFB1 protein results in increased expression of SERPINE1 mRNA] (PMID 19593819)
- Fenofibrate promotes the reaction [Dextran Sulfate results in decreased expression of SMPD2 mRNA] (PMID 25035112)
- Fenofibrate promotes the reaction [Dextran Sulfate results in decreased expression of SMPD4 mRNA] (PMID 25035112)
- Fenofibrate inhibits the reaction [tyloxapol results in increased expression of SQSTM1 protein] (PMID 36905866)
- Fenofibrate inhibits the reaction [[Methionine deficiency co-treated with Choline deficiency] results in increased expression of SREBF1 mRNA] (PMID 19593819)
- Fenofibrate inhibits the reaction [tyloxapol results in increased expression of SREBF1 protein] (PMID 36905866)
- Fenofibrate inhibits the reaction [[Methionine deficiency co-treated with Choline deficiency] results in increased expression of TGFB1 mRNA] (PMID 19593819)
- Fenofibrate inhibits the reaction [TGFB1 protein results in decreased expression of TRIB3 mRNA] (PMID 19593819)
- Fenofibrate inhibits the reaction [TGFB1 protein results in increased expression of TIMP1 mRNA] (PMID 19593819)
- Fenofibrate inhibits the reaction [[Methionine deficiency co-treated with Choline deficiency] results in increased expression of TIMP1 mRNA] (PMID 19593819)
- Fenofibrate inhibits the reaction [Zoledronic Acid results in increased expression of TIMP1 mRNA] (PMID 28871336)
- Fenofibrate inhibits the reaction [Zoledronic Acid results in increased expression of TIMP2 mRNA] (PMID 28871336)
- Fenofibrate inhibits the reaction [Cyclophosphamide results in increased expression of TLR4 protein] (PMID 38278497)
- [Fenofibrate co-treated with Alitretinoin] inhibits the reaction [Lipopolysaccharides results in increased secretion of TNF protein] (PMID 15968640)
- Fenofibrate inhibits the reaction [Cyclophosphamide results in increased expression of TNF protein] (PMID 38278497)
- Fenofibrate inhibits the reaction [Lipopolysaccharides results in increased expression of TNF mRNA] (PMID 21300114)
- Fenofibrate inhibits the reaction [Lipopolysaccharides results in increased secretion of TNF protein] (PMID 15968640)
- Fenofibrate inhibits the reaction [[Methionine deficiency co-treated with Choline deficiency] results in increased expression of TNF mRNA] (PMID 19593819)
- Fenofibrate inhibits the reaction [triptolide results in increased expression of TNF mRNA] (PMID 31241159)
- Fenofibrate promotes the reaction [Dextran Sulfate results in increased expression of TNF protein] (PMID 25035112)
- Fenofibrate inhibits the reaction [Cyclophosphamide results in increased expression of TNNI3 protein] (PMID 38278497)
- Lovastatin promotes the reaction [Fenofibrate results in increased expression of TRIM63 protein] (PMID 33408297)
- benzyloxycarbonylleucyl-leucyl-leucine aldehyde inhibits the reaction [Fenofibrate results in decreased expression of TYR protein] (PMID 23872139)
- [Fenofibrate results in decreased chemical synthesis of Melanins] which results in decreased expression of TYR (PMID 23872139)
- Fenofibrate results in decreased expression of and results in decreased activity of TYR protein (PMID 23872139)
- Fenofibrate inhibits the reaction [Lipopolysaccharides results in increased expression of VCAM1 mRNA] (PMID 21300114)
- Fenofibrate results in increased expression of and results in decreased phosphorylation of YAP1 protein (PMID 39442682)

Effects on cell and tissue processes:
- Fenofibrate inhibits the reaction [Cyclophosphamide results in increased apoptotic chromosome condensation], in Heart (PMID 38278497)
- Fenofibrate inhibits the reaction [triptolide affects carnitine metabolic process], in Liver, Serum (PMID 31241159)
- Fenofibrate results in increased cell death, in Embryo, Mammalian, Cerebral Cortex, Neurons, Cells, Cultured (PMID 29901742)
- Fenofibrate results in increased cell population proliferation, in Liver (PMID 39442682)
- Fenofibrate inhibits the reaction [[tyloxapol affects cholesterol metabolic process] which results in decreased abundance of Cholesterol, HDL], in Serum (PMID 37076581)
- Fenofibrate inhibits the reaction [[tyloxapol affects cholesterol metabolic process] which results in increased abundance of Cholesterol], in Serum (PMID 37076581)
- Fenofibrate inhibits the reaction [[tyloxapol affects cholesterol metabolic process] which results in increased abundance of Cholesterol, LDL], in Serum (PMID 37076581)
- Fenofibrate inhibits the reaction [Cyclophosphamide results in increased collagen fibril organization], in Heart (PMID 38278497)
- Fenofibrate affects eating behavior (PMID 33408297)
- Fenofibrate inhibits the reaction [AHR protein affects the reaction [AGT protein results in increased heart capillary growth]], in Heart Ventricles (PMID 31016362)
- Fenofibrate inhibits the reaction [tyloxapol results in increased lipid droplet formation], in Liver (PMID 36905866)
- Fenofibrate results in increased lipid droplet formation, in Liver (PMID 39442682)
- Fenofibrate inhibits the reaction [[Cyclophosphamide results in increased lipid oxidation] which results in increased abundance of Malondialdehyde], in Heart (PMID 38278497)
- Fenofibrate results in increased negative regulation of multicellular organism growth, in Body Regions (PMID 24752549)
- Fenofibrate results in increased negative regulation of organ growth, in Liver (PMID 24752549)
- Fenofibrate inhibits the reaction [[Cyclophosphamide affects nitric oxide metabolic process] which results in increased abundance of Nitrites], in Heart (PMID 38278497)
- Fenofibrate inhibits the reaction [Zoledronic Acid results in increased positive regulation of collagen biosynthetic process], in Kidney Cortex (PMID 28871336)
- Fenofibrate inhibits the reaction [Zoledronic Acid results in increased positive regulation of lipid storage], in Kidney Tubules, Epithelium (PMID 28871336)
- Fenofibrate promotes the reaction [PPARA gene mutant form results in increased triglyceride biosynthetic process], in Liver (PMID 23063693)
- Fenofibrate results in increased triglyceride biosynthetic process, in Liver (PMID 23063693)
- NR1H2 gene mutant form inhibits the reaction [Fenofibrate results in increased triglyceride biosynthetic process], in Liver (PMID 23063693)
- NR1H3 gene mutant form inhibits the reaction [Fenofibrate results in increased triglyceride biosynthetic process], in Liver (PMID 23063693)
- Fenofibrate results in increased triglyceride homeostasis, in Plasma (PMID 24752549)
- [Fenofibrate results in increased triglyceride homeostasis] which results in decreased abundance of Triglycerides, in Plasma (PMID 24752549)
- PPARA gene mutant form inhibits the reaction [Fenofibrate results in increased triglyceride homeostasis], in Plasma (PMID 24752549)
- PPARA gene mutant form inhibits the reaction [[Fenofibrate results in increased triglyceride homeostasis] which results in decreased abundance of Triglycerides], in Plasma (PMID 24752549)
- Fenofibrate inhibits the reaction [[tyloxapol affects triglyceride metabolic process] which results in increased abundance of Triglycerides], in Serum (PMID 37076581)
- Fenofibrate inhibits the reaction [[tyloxapol affects triglyceride metabolic process] which results in increased abundance of Triglycerides], in Liver (PMID 36905866)
